S100PBP
Organism: Homo sapiens
Identifier: Q96BU1
Protein name: S100P-binding protein

Regulation collected from pathway and interaction resources:
1. MYC (Myc proto-oncogene protein) inhibits S100PBP [SPIKE; PMID 17093053]
2. FOXP3 (Forkhead box protein P3) regulates transcription of S100PBP [HTRIdb; PMID 20554955]
3. hsa-miR-944 targets the mRNA of S100PBP [miRTarBase; PMID 25156441]

Intercellular roles and location: intracellular